A KEGG ortholog group

[Pathways]
* Cytokine-cytokine receptor interaction (map04060)
* Viral protein interaction with cytokine and cytokine receptor (map04061)
* NF-kappa B signaling pathway (map04064)
* HIF-1 signaling pathway (map04066)
* Intestinal immune network for IgA production (map04672)
* Human T-cell leukemia virus 1 infection (map05166)
* Viral carcinogenesis (map05203)

[Functional classification]
* KEGG Orthology (KO) > Brite Hierarchies > Protein families: signaling and cellular processes > Cytokine receptors
* Cytokine receptors > Tumor necrosis factor receptors > TNF receptor superfamily

This ortholog is lymphotoxin beta receptor TNFR superfamily member 3.
KEGG ortholog K03159
Symbol: TNFRSF3, LTBR

[Genes in model organisms]
* Homo sapiens (human): LTBR
* Mus musculus (house mouse): Ltbr
* Rattus norvegicus (rat): Ltbr

[Cross-references]
* GO: 0005031

[References]
* McCarthy DD et al. The lymphotoxin pathway: beyond lymph node development. Immunol Res 35:41-54 (2006) doi:10.1385/IR:35:1:41
* Crowe PD et al. A lymphotoxin-beta-specific receptor. Science 264:707-10 (1994) PMID:8171323
* Baens M et al. Construction and evaluation of a hncDNA library of human 12p transcribed sequences derived from a somatic cell hybrid. Genomics 16:214-8 (1993) PMID:8486360
